Relations of Homo sapiens COL4A3 in PhosphoSitePlus, through Pathway Commons

COL4A3 has its phosphorylation controlled by CERT1 [PMID 7768924, 10212244].